EC 4.2.3.35: syn-pimara-7,15-diene synthase (BRENDA)
Reaction: 9alpha-copalyl diphosphate = 9beta-pimara-7,15-diene + diphosphate
Class: Lyases > Carbon-oxygen lyases > Acting on phosphates
Synonyms: 9beta-pimara-7,15-diene synthase, OsDTS2, OsKS4
BRENDA pathways: diterpene phytoalexins precursors biosynthesis
KEGG pathways: Biosynthesis of secondary metabolites; Diterpenoid biosynthesis
MetaCyc pathways: diterpene phytoalexins precursors biosynthesis

Protein:
- Oryza sativa [Mohan 1996]
- L. ssp. indica cv IR24; Oryza sativa [Wilderman 2004]
- KSL4 (Q0JEZ8); Oryza sativa [Otomo 2004]
- TPS-ISO (Q675L5); Picea abies [Keeling 2008]

Natural substrates and products:
- 9,10-syn-copalyl diphosphate -> 9beta-pimara-7,15-diene + diphosphate (product: product identification via radio TLC, GC and GC/MS); Oryza sativa [Mohan 1996]
- 9alpha-copalyl diphosphate -> 9beta-pimara-7,15-diene + diphosphate (the enzyme is involved in the biosynthesis of oryzalexins A-F, phytoalexin biosynthesis); Oryza sativa [Otomo 2004]

Substrates and products:
- (+)-copalyl-diphosphate -> 9beta-isopimara-7,15-diene + diphosphate (reaction intermediate is C8-sandaracopimaradienyl cation); Picea abies [Keeling 2008]
- 9alpha-copalyl diphosphate -> 9beta-pimara-7,15-diene + diphosphate; Oryza sativa [Otomo 2004, Wilderman 2004]

Source tissue:
- callus (cell culture); Oryza sativa [Mohan 1996]
- leaf (OsDTS2 mRNA in leaves is up-regulated by conditions that stimulate phytoalexin biosynthesis); Oryza sativa [Wilderman 2004]
- root (OsDTS2 mRNA is constitutively expressed); Oryza sativa [Wilderman 2004]

Variants:
- swapping of residues 568640 of isopimaradiene synhase to corresponding residues 560-632 of levopimaradiene/abietadiene synthase results in complete reversion of the product profiles of the two enzymes; Picea abies [Keeling 2008]
- A713S (products are isopimaradiene and sandaracopimaradiene); Picea abies [Keeling 2008]
- G651V (no change in product); Picea abies [Keeling 2008]
- V717L (no change in product); Picea abies [Keeling 2008]
- W679L/Y686H/A713S/V717L (products are isopimaradiene and sandaracopimaradiene); Picea abies [Keeling 2008]
- Y686H (no change in product); Picea abies [Keeling 2008]
- Y686H/A713S (main products are isopimaradiene and sandaracopimaradiene); Picea abies [Keeling 2008]
- Y686H/A713S A713S (main products are isopimaradiene and sandaracopimaradiene); Picea abies [Keeling 2008]
- Y686H/A713S/V717L (products are isopimaradiene and sandaracopimaradiene); Picea abies [Keeling 2008]

Crystal structure:
- homology model of the second active site of enzyme based on the structure of 5-epiaristolochene synthase from Nicotiana tabacum, Protein Data Bank ID code 5EAT; Picea abies [Keeling 2008]

Names used:
- 9beta-pimara-7,15-diene synthase; Oryza sativa [Wilderman 2004]
- OsDTS2; Oryza sativa [Wilderman 2004]
- OsKS4; Oryza sativa [Otomo 2004]

References:
[Mohan 1996] Mohan, R.S.; Yee, N.K.; Coates, R.M.; Ren, Y.Y.; Stamenkovic, P.; Mendez, I.; West, C.A. Biosynthesis of cyclic diterpene hydrocarbons in rice cell suspensions: conversion of 9,10-syn-labda-8(17),13-dienyl diphosphate to 9beta-pimara-7,15-diene and stemar-13-ene (1996), Arch. Biochem. Biophys., 330, 33-47.
[Otomo 2004] Otomo, K.; Kanno, Y.; Motegi, A.; Kenmoku, H.; Yamane, H.; Mitsuhashi, W.; Oikawa, H.; Toshima, H.; Itoh, H.; Matsuoka, M.; Sassa, T.; Toyomasu, T. Diterpene cyclases responsible for the biosynthesis of phytoalexins, momilactones A, B, and oryzalexins A-F in rice (2004), Biosci. Biotechnol. Biochem., 68, 2001-2006.
[Wilderman 2004] Wilderman, P.R.; Xu, M.; Jin, Y.; Coates, R.M.; Peters, R.J. Identification of syn-pimara-7,15-diene synthase reveals functional clustering of terpene synthases involved in rice phytoalexin/allelochemical biosynthesis (2004), Plant Physiol., 135, 2098-2105.
[Keeling 2008] Keeling, C.I.; Weisshaar, S.; Lin, r.P.C.; Bohlmann, J. Functional plasticity of paralogous diterpene synthases involved in conifer defense (2008), Proc. Natl. Acad. Sci. USA, 105, 1085-1090.